Kinetic measurements of one enzymatic reaction
Lactobacillus helveticus: nucleoside deoxyribosyltransferase (EC 2.4.2.6). Source: Deoxyribosyl transfer catalysis with trans-N-deoxyribosylase. Kinetic studies of purine-to-purine trans-N-deoxyribosylase (PMID 4548670).
  forward direction; rate law Ping Pong Bi Bi with competitive substrate inhibition; pH 6, 40 °C; Km(Deoxyinosine) 0.00035 M, concentration(Adenine) 5e-05 to 0.0002 M, Km(Adenine) 4.1e-05 M, concentration(unknown compound) 7e-05 mg/ml, concentration(Deoxyinosine) 3.3e-05 to 0.00033 M, Vmax 0.007 mol s^-1 g^-1, Ki(Adenine) 0.00012 M
  forward direction; rate law Ping Pong Bi Bi; Km(Deoxyinosine) 0.00035 M, Kd(Deoxyinosine) 0.00034 M, Km(Adenine) 4.1e-05 M, concentration(Deoxyinosine) 3.3e-05 to 0.00033 M, concentration(unknown compound) 7e-05 mg/ml, concentration(Adenine) 3.3e-06 to 3.3e-05 M, Keq 2.34, Kd(Adenine) 3.9e-05 M, Vmax 0.007 mol s^-1 g^-1
  reverse direction; rate law Ping Pong Bi Bi; concentration(Deoxyadenosine) 2.3e-05 to 9.2e-05 M, concentration(unknown compound) 7e-05 mg/ml, Km(Deoxyadenosine) 0.00045 M, Kd(Deoxyadenosine) 0.00043 M, Keq 0.42, Km(Hypoxanthine) 8.6e-05 M, Vmax 0.007667 mol s^-1 g^-1, Kd(Hypoxanthine) 7.9e-05 M, concentration(Hypoxanthine) 1.25e-05 to 3.3e-05 M
Lactobacillus helveticus: nucleoside deoxyribosyltransferase (EC 2.4.2.6), ptd (Q8RLY5). Source: Deoxyribosyl transfer catalysis with trans-N-deoxyribosylase. Kinetic study of purine(pyrimidine) to pyrimidine(purine) trans-N-deoxyribosylase (PMID 1082813).
  forward direction; rate law Ping Pong Bi Bi; pH 6, 40 °C; concentration(Adenine) 0 to 0.00017 M, concentration(Deoxyinosine) 0 to 0.00017 M, Vmax 0.00055 mol s^-1 g^-1, concentration(unknown compound) 0.00013 mg/ml, Ki(Adenine) 2.1e-05 M, Km(Deoxyinosine) 0.0034 M, Km(Adenine) 7.3e-06 M, Ki(Deoxyinosine) 0.00038 M

Reaction: Adenine + Deoxyinosine <-> Hypoxanthine + Deoxyadenosine (SABIO-RK)
MetaNetX Reaction: MNXR131047